SH3KBP1
Organism: Homo sapiens
Identifier: Q96B97
Protein name: SH3 domain-containing kinase-binding protein 1

Regulation collected from pathway and interaction resources:
CBL (E3 ubiquitin-protein ligase CBL) activates SH3KBP1 [Adhesome, BioGRID, CancerCellMap, DOMINO, ELM, HINT, HPRD, IntAct, LMPID, Lit-BM-17, NetPath, SPIKE, Wang; PMID 10679202, 11071869, 11152963, 11894095, 11894096, 12135478, 12177062, 15090612, 15107835, 15456872, 15962011, 16407834, 17072306, 19268472, 20130058, 20711168, 25472714, 11067845, 12874286, 16228008, 14596919, 29589748, 33627783, 33961781, 12618476, 17306257, 17675467, 21830225, 22262777, 22833562, 24167568, 25036637, 16713569]
HCK (Tyrosine-protein kinase HCK) acts on SH3KBP1 [HPRD, InnateDB, PhosphoPoint, SPIKE; PMID 12029088, 15707590, 17145710]
EGFR (Epidermal growth factor receptor) acts on SH3KBP1 [HINT, IntAct, PhosphoPoint, SPIKE, Wang; PMID 11894095, 12177062]
ATR (Serine/threonine-protein kinase ATR) acts on SH3KBP1 [SPIKE; PMID 18077418]
BMPR1B (Bone morphogenetic protein receptor type-1B) acts on SH3KBP1 [HPRD, PhosphoPoint; PMID 15761153]
PAK2 (Serine/threonine-protein kinase PAK 2) acts on SH3KBP1 [HPRD, Lit-BM-17, PhosphoPoint; PMID 12829691]
PDGFRB (Platelet-derived growth factor receptor beta) acts on SH3KBP1 [PhosphoPoint, SPIKE; PMID 16189514]
PTK2B (Protein-tyrosine kinase 2-beta) activates SH3KBP1 [Adhesome, Wang; PMID 12771190]
SSTR2 (Somatostatin receptor type 2) activates SH3KBP1 [CA1, Cui2007, Wang; PMID 9305905]
Signalling regulators without a cited paper, each acts on SH3KBP1: MET [PhosphoPoint, Wang]
AR (Androgen receptor) regulates transcription of SH3KBP1 [HTRIdb; PMID 20610535]
FOXP3 (Forkhead box protein P3) regulates transcription of SH3KBP1 [HTRIdb; PMID 20554955]
Binding partners, no direction known: ABI1 [Adhesome, Wang; PMID 10858458]; ABI2 [Adhesome, HPRD, SPIKE, Wang; PMID 10858458, 16189514]; ARAP1 [HINT, Lit-BM-17; PMID 21275903, 29589748, 33961781]; ARAP3 [ELM, HINT, IntAct; PMID 15090612, 17314030]; ARHGAP27 [HPRD, Lit-BM-17; PMID 15147912]; ASAP1 [Adhesome, CancerCellMap, Cui2007, ELM, HINT, HPRD, IntAct, NetPath, SPIKE, Wang; PMID 15090612, 17255943, 33961781, 15719014]; ASAP2 [Adhesome, HINT, HPRD, IntAct, SPIKE; PMID 15719014, 17255943, 33961781]; BCAR1 [Adhesome, HPRD; PMID 11071869, 12618476]; BLNK [ELM, HINT, HPRD, LMPID, Lit-BM-17, SPIKE; PMID 11071869, 27353366, 32051419, 21822214, 12874286, 22262777, 16189514]; CAPZA1 [ELM, HINT, HPRD, IntAct, LMPID; PMID 12690097, 20357771, 32133840, 23178720, 33961781, 16707503]; CAPZA2 [HINT, LMPID; PMID 26496610, 33961781, 12690097, 16707503]; CAPZB [ELM, HINT, LMPID; PMID 12690097, 20357771, 32133840, 33961781, 35271311, 16707503]; CBLB [DIP, DOMINO, ELM, HINT, HPRD, HuRI, IntAct, LMPID, Lit-BM-17, NetPath, SPIKE; PMID 16228008, 12177062, 12829691, 12874286, 17020880, 19268472, 23663663, 18680311, 12218189, 32296183, 16189514]; CD2 [ELM, HINT, HPRD, IntAct, LMPID, Lit-BM-17, SPIKE; PMID 12690097, 17020880, 23663663, 12618476, 9857189, 11152963, 12874286, 16189514]; CD2AP [BioGRID, IntAct; PMID 17606992, 31413325]; CITED1 [Cui2007, Wang]; DAB1 [BioGRID, ELM; PMID 23506116, 14596919]; DAB2 [ELM, Lit-BM-17; PMID 14596919]; DDN [DOMINO, ELM, IntAct, Lit-BM-17; PMID 16751601]; FYN [Adhesome, InnateDB; PMID 15707590]; GRB2 [Adhesome, CA1, Cui2007, HINT, HPRD, SPIKE, Wang; PMID 10921882, 11152963, 12242006, 14551136, 9507006, 16713569]; INPP5D [Adhesome, ELM, HINT, Lit-BM-17, Wang; PMID 15090612, 22815893]; KIT [CancerCellMap, Cui2007, NetPath, Wang; PMID 12177062]; LYN [Adhesome, InnateDB; PMID 15707590]; MVB12A [ELM, HPRD; PMID 16895919]; PDCD6 [HPRD, SPIKE; PMID 10858458, 16189514]; PDCD6IP [BioGRID, DOMINO, HINT, HPRD, LMPID, Lit-BM-17, SPIKE; PMID 10858458, 15557335, 15456872, 17174262, 18641129, 21191027, 12874286, 17428861]; PIK3CA [Adhesome, HPRD, Wang; PMID 10921882, 12771190]; PIK3R1 [DOMINO, HINT, HPRD, Lit-BM-17, SPIKE; PMID 17474147, 10921882, 15476827, 11071869, 20457601]; PTK2 [Adhesome, Wang; PMID 12771190]
Binding partners, no direction known: SEPTIN9 [ELM, Lit-BM-17; PMID 25472714]; SH3BP2 [DOMINO, ELM, HPRD, IntAct, Lit-BM-17, SPIKE; PMID 17306257]; SH3GL1 [DOMINO, Lit-BM-17, SPIKE; PMID 11894095, 16189514]; SH3GL2 [Cui2007, DOMINO, HINT, HPRD, IntAct, Lit-BM-17, NetPath, SPIKE, Wang; PMID 11894096, 11894095, 16164598, 12218189, 21900206, 15456872]; SH3GL3 [DOMINO, HINT, HPRD, IntAct, Lit-BM-17, SPIKE; PMID 11894096, 21900206, 16713569]; SH3GLB2 [HINT, Lit-BM-17; PMID 11894095, 11894096]; SH3KBP1 [HINT, HPRD, Lit-BM-17, NetPath; PMID 11894095, 16228008, 27353366, 11071869, 12135478, 15090612, 15476827, 12177062]; SHKBP1 [HPRD, LMPID, Lit-BM-17; PMID 11152963, 12874286, 21830225]; SOS1 [Adhesome, HPRD, SPIKE, Wang; PMID 11071869, 16713569]; SPRY2 [HINT, HuRI, SPIKE; PMID 15962011]; SRC [Adhesome, InnateDB; PMID 15707590, 17985933, 22833562]; STAP1 [HINT, IntAct; PMID 15090612, 33961781, 21516116]; SYNJ1 [HPRD, Lit-BM-17; PMID 12829691]; SYNJ2 [HINT, IntAct; PMID 15090612, 33961781]; UBC [BioGRID, DOMINO, HINT, IntAct, Lit-BM-17; PMID 19111555, 17244534, 18680311, 24039852]; ZFP36 [ELM, Lit-BM-17; PMID 20221403]

Intercellular roles and location: intracellular, intracellular intercellular related
NetPath pathways: Epidermal growth factor receptor (EGFR); Kit Receptor